Penfluridol
Bos taurus, Comparative Toxicogenomics Database, MeSH D010395

Effects on cell and tissue processes:
- Penfluridol inhibits the reaction [Potassium results in increased catecholamine secretion], in Adrenal Medulla, Chromaffin Cells, Cells, Cultured (PMID 9151946)
- Penfluridol inhibits the reaction [Ruthenium Red results in decreased release of sequestered calcium ion into cytosol], in Adrenal Medulla, Mitochondria (PMID 7540145)
